Genes coding for components of the proteasome degradation machinery & their timed transcription

Organism: Plasmodium falciparum 3D7
Source: Malaria Parasite Metabolic Pathways (MPMP)

Category: Biochemistry > Post-translational - Ubiquitin-dependent processes

Proteins in the map:
- PF3D7_1338100
- PF3D7_1017900: 26S proteasome regulatory subunit p55, putative
- PF3D7_1402300: 26S proteasome regulatory subunit RPN6
- PF3D7_1129200: 26S proteasome regulatory subunit RPN7, putative
- PF3D7_0912900: 26S proteasome regulatory subunit RPN8, putative
- PF3D7_1030500
- PF3D7_1368100: 26S proteasome regulatory subunit RPN11, putative
- PF3D7_0312300
- PF3D7_0205900: 26S proteasome regulatory subunit RPN1, putative
- PF3D7_1466300: 26S proteasome regulatory subunit RPN2, putative
- PF3D7_0807800: 26S proteasome regulatory subunit RPN10, putative
- PF3D7_1414000: 26S proteasome regulatory subunit RPN13, putative
- PF3D7_1311500: 26S protease regulatory subunit 7, putative; 26S proteasome AAA-ATPase subunit RPT1, putative
- PF3D7_1008400: 26S protease regulatory subunit 4, putative
- PF3D7_0413600: 26S protease regulatory subunit 6B, putative; 26S proteasome AAA-ATPase subunit RPT3
- PF3D7_1306400: 26S protease regulatory subunit 10B, putative; 26S proteasome AAA-ATPase subunit RPT4, putative
- PF3D7_1130400: 26S protease regulatory subunit 6A, putative
- PF3D7_1248900: 26S protease regulatory subunit 8, putative
- PF3D7_0807500: proteasome subunit alpha type-6, putative
- PF3D7_0608500: proteasome subunit alpha type-2, putative
- PF3D7_1353800: proteasome subunit alpha type-4, putative
- PF3D7_1353900: proteasome subunit alpha type-7, putative
- PF3D7_0727400: proteasome subunit alpha type-5, putative
- PF3D7_1474800: proteasome subunit alpha type-1, putative
- PF3D7_0317000: proteasome subunit alpha type-3, putative
- PF3D7_0931800: proteasome subunit beta type-6, putative
- PF3D7_1328100: proteasome subunit beta type-7, putative
- PF3D7_0108000
- PF3D7_1470900: proteasome subunit beta type-2, putative
- PF3D7_1011400: proteasome subunit beta type-5
- PF3D7_0518300: proteasome subunit beta type-1, putative
- PF3D7_0803800: proteasome subunit beta type-4
- PF3D7_1237000: SUMO-activating enzyme subunit 2
- PF3D7_1225800: ubiquitin-activating enzyme E1
- PF3D7_1333200: ubiquitin-activating enzyme
- PF3D7_0817000: NEDD8-activating enzyme E1 catalytic subunit, putative
- PF3D7_1350400: ubiquitin-activating enzyme E1, putative
- PF3D7_1144500: SUMO-activating enzyme subunit 1
- PF3D7_1126100: autophagy-related protein 7, putative
- PF3D7_1365400: adenylyltransferase and sulfurtransferase uba4, putative
- PF3D7_1203900: ubiquitin-conjugating enzyme E2
- PF3D7_0921000
- PF3D7_0305700: ubiquitin-conjugating enzyme mms2, putative
- PF3D7_0319300: ubiquitin-conjugating enzyme E2, putative
- PF3D7_0527100: ubiquitin-conjugating enzyme E2 13
- PF3D7_0606200: ubiquitin-conjugating enzyme E2 PEX4, putative
- PF3D7_0812600
- PF3D7_1345500
- PF3D7_1033900: ubiquitin-conjugating enzyme e2, putative
- PF3D7_1356300: ubiquitin-conjugating enzyme E2, putative
- PF3D7_1412900
- PF3D7_1243700: ubiquitin-conjugating enzyme E2, putative
- PF3D7_0826100: HECT-like E3 ubiquitin ligase, putative
- PF3D7_0319100: E3 ubiquitin-protein ligase RBX1, putative
- PF3D7_0627300: E3 ubiquitin-protein ligase RNF5, putative
- PF3D7_1012000: ring zinc finger protein, putative
- PF3D7_0707700: E3 ubiquitin-protein ligase, putative
- PF3D7_0704600: HECT-type E3 ubiquitin ligase UT
- PF3D7_0826500
- PF3D7_1119400: ubiquitin-protein ligase, putative
- PF3D7_0628100: hect domain-containing protein 1, putative
- PF3D7_1028200: ring zinc finger protein, putative
- PF3D7_0215100: RING zinc finger protein, putative
- PF3D7_1233600: asparagine and aspartate rich protein 1
- PF3D7_0312100: E3 ubiquitin-protein ligase, putative
- PF3D7_0316900: E3 ubiquitin-protein ligase, putative
- PF3D7_1211800: polyubiquitin
- PF3D7_1314800: ubiquitin-like protein, putative
- PF3D7_0922100: ubiquitin-like protein, putative
- PF3D7_1365900: ubiquitin-60S ribosomal protein L40
- PF3D7_0815700: apicoplast ubiquitin-like protein aubl
- PF3D7_1117100: ubiquitin carboxyl-terminal hydrolase uch54
- PF3D7_0726500
- PF3D7_1319100: ubiquitin carboxyl-terminal hydrolase mindy, putative
- PF3D7_0403500
- PF3D7_1414700: ubiquitin carboxyl-terminal hydrolase, putative
- PF3D7_0904600
- PF3D7_0413900: ubiquitin carboxyl-terminal hydrolase 13, putative
- PF3D7_0516700: ubiquitin carboxyl-terminal hydrolase 2, putative
- PF3D7_0527200: ubiquitin carboxyl-terminal hydrolase 14
- PF3D7_0104300: ubiquitin carboxyl-terminal hydrolase 1, putative
- PF3D7_1460400: ubiquitin carboxyl-terminal hydrolase isozyme L3
- PF3D7_0722300: ubiquitin carboxyl-terminal hydrolase, putative
- PF3D7_1011700: DNA repair protein RAD23, putative
- PF3D7_1113400: ubiquitin domain-containing protein DSK2, putative
- PF3D7_1132000: ubiquitin-like protein, putative
- PF3D7_1409300: DNA damage-inducible protein 1
- PF3D7_1435700
- PF3D7_1226800: ataxin-3, putative
- PF3D7_0907700
- PF3D7_0317800
- PF3D7_1238100: calcyclin binding protein, putative
- PF3D7_0629800: cullin-2, putative
- PF3D7_0811000: cullin-1, putative
- PF3D7_1367000: suppressor of kinetochore protein 1, putative
- PF3D7_0418200: eukaryotic translation initiation factor 3 subunit m, putative
- PF3D7_0808300
- PF3D7_0505800: small ubiquitin-related modifier
- PF3D7_1138100: ubiquitin-related modifier 1, putative
- PF3D7_1141700: OTU domain-containing protein, putative
- PF3D7_1233900: sentrin-specific protease 1
- PF3D7_0801700: sentrin-specific protease 2, putative
- PF3D7_1237800: ubiquitin-like modifier HUB1, putative
- PF3D7_1304400: PUB domain-containing protein, putative
- PF3D7_1328900
- PF3D7_0813500: PUB domain-containing protein,
- PF3D7_0915100: SUMO-conjugating enzyme UBC9
